Activation and oligomerization of BAK protein

Organism: Homo sapiens
Source: Reactome R-HSA-111452; GO: positive regulation of mitochondrial outer membrane permeabilization involved in apoptotic signaling pathway (GO:1901030)

tBID binds to its mitochondrial partner BAK to release cytochrome c. Activated tBID results in an allosteric activation of BAK. This may induce its intramembranous oligomerization into a pore for cytochrome c efflux.

Part of: Intrinsic Pathway for Apoptosis

Steps in order:

Step 1: tBID binds to inactive BAK protein
Reaction: MYS-BID(61-195) + BAK1 -> tBID bound to inactive BAK
Takes place in: mitochondrial outer membrane
tBID binds to its mitochondrial partner BAK to release cytochrome c. It has been observed in mouse systems that the activated tBID results in an allosteric activation of BAK. Activated BAK induces intramembranous oligomerization leading to a pore for cytochrome c efflux (Wei et al. 2000).
Where:
  MYS-BID(61-195): with myristoylated residue
  tBID bound to inactive BAK = complex of MYS-BID(61-195), BAK1
References, PMID: 10950869
Follows, from another pathway: Translocation of tBID to mitochondria (in Activation of BID and translocation to mitochondria)
Followed by: step 2

Step 2: tBID activates BAK protein
Reaction: tBID bound to inactive BAK -> BAK1 activated + MYS-BID(61-195)
Takes place in: mitochondrial outer membrane
tBID binds to its mitochondrial partner BAK to release cytochrome c. It has been observed in mouse systems that the activated tBID results in an allosteric activation of BAK. Activated BAK induces intramembranous oligomerization leading to a pore for cytochrome c efflux (Wei et al. 2000).
References, PMID: 10950869
Followed by: step 3

Step 3: Oligomerization of BAK at the mitochondrial membrane
Reaction: 2 BAK1 activated -> Active oligomeric BAK
Takes place in: mitochondrial outer membrane
Once activated BAK insterts in the outer mitochondrial membrane, it oligomerizes and these oligomeric BAK complexes are important for the cytochrome C efflux (Ruffolo and Shore 2003).
Where:
  Active oligomeric BAK = complex of 2 BAK1 activated
References, PMID: 12721291
Leads on, in another pathway, to: Release of SMAC (DIABLO) from mitochondria (in Release of apoptotic factors from the mitochondria); Release of Cytochrome c from mitochondria (in Release of apoptotic factors from the mitochondria)

Members (2): BAK1, BID